MNXR194249: reaction in the MetaNetX namespace

Reaction: (9Z)-hexadecenoyl-CoA + cholesterol = cholesteryl (9Z)-hexadecenoate + CoA
Mass and charge balanced.

The same reaction in each source database:
- Rhea 64320: (9Z)-hexadecenoyl-CoA + cholesterol = cholesteryl (9Z)-hexadecenoate + CoA
